ammonium ferrous sulfate
Homo sapiens, Comparative Toxicogenomics Database, MeSH C038178

Ammonium ferrous sulfate results in increased activity of protein modified form:
- INS (PMID 17965850)

Interactions in context:
- [ammonium ferrous sulfate results in increased activity of INS protein modified form] which results in increased secretion of Adenosine Triphosphate (PMID 17965850)

Effects on cell and tissue processes:
- [ethyl maltol results in increased susceptibility to [ammonium ferrous sulfate results in increased abundance of Iron]] which results in decreased cellular metabolic process, in HEK293 Cells (PMID 33271249)
- [ethyl maltol results in increased susceptibility to [ammonium ferrous sulfate results in increased abundance of Iron]] which results in decreased cellular metabolic process, in Lung, Fibroblasts, Cell Line (PMID 33271249)
- ammonium ferrous sulfate inhibits the reaction [Gallic Acid results in decreased DNA dealkylation involved in DNA repair], in Cell-Free System (PMID 31088072)
- ammonium ferrous sulfate inhibits the reaction [Hydrolyzable Tannins results in decreased DNA dealkylation involved in DNA repair], in Cell-Free System (PMID 31088072)
- ammonium ferrous sulfate inhibits the reaction [pentagalloylglucose results in decreased DNA dealkylation involved in DNA repair], in Cell-Free System (PMID 31088072)
